Vital Roles of LINC00662 in Human Cancers
The Vital Roles of LINC00662 in Human Cancers. Yuting He, et al. Front Cell Dev Biol. 2021;9:711352. PMC8329443, F2

A schematic diagram of LINC00662 participation in the ERK signaling pathway. LINC00662 promotes p-ERK via binding to (and suppressing) miR-340-5p. Both CLDN8 and IL22 are target genes of ERK, and CLDN8 promotes p-ERK simultaneously.

Text mining of the figure suggests these Homo sapiens genes: LINC00662, CDC42, RHO, IL22, CLDN8, ATF2, SRF
